Lithocholic Acid
Rattus norvegicus, Comparative Toxicogenomics Database, MeSH D008095

Lithocholic Acid results in increased expression of mRNA:
- Cyp2c22, Gsta2, Gsta4, Gstm2, Mt1a, Mt2, Sod1, UGT2B17 (PMID 21311750)
- Abcc2, Cyp3a9, Nr0b2 (PMID 20888898)
- Cyp24a1, S100g, Trpv6 (PMID 17535892)
- Cyp3a2, Cyp3a23-3a1 (PMID 20006981)
- Bax (PMID 17881359)
- Cyp3a2 (PMID 19965603)
- Sult2a1 (PMID 12370413)

Lithocholic Acid results in decreased expression of mRNA:
- Cyp7a1, Hnf1a, Hnf4a, Nr1h3, Nr1h4, Nr1i2, Nr5a2 (PMID 20888898)
- Psmb4 (PMID 18246545)
- Vdr (PMID 20006981)

Lithocholic Acid binds to protein:
- Mras, Rab12, Rab3a, Rab3d (PMID 18641422)
- Vdr (PMID 19562681)

Lithocholic Acid results in decreased activity of protein:
- Cyp2a1, Cyp2c11, Cyp3a2 (PMID 8889968)
- Cyp7a1 (PMID 1175606)

Lithocholic Acid affects the expression of mRNA:
- Calr, Psmb4 (PMID 18246545)

Lithocholic Acid results in decreased expression of protein:
- Nr1i2 (PMID 21311750)

Lithocholic Acid affects the localization of protein:
- Stim1 (PMID 18342630)

Interactions in context:
- [Lithocholic Acid binds to and results in increased activity of NR1I2 protein] which results in increased expression of ABCC2 mRNA (PMID 21311750)
- CYP1A2 protein results in increased metabolism of Lithocholic Acid (PMID 18039809)
- [CYP1A2 protein results in increased metabolism of Lithocholic Acid] which results in increased chemical synthesis of Lithocholic Acid analog (PMID 18039809)
- [Lithocholic Acid binds to and results in increased activity of VDR protein] which results in increased expression of CYP24A1 mRNA (PMID 21311750)
- Vitamin D inhibits the reaction [Lithocholic Acid results in increased expression of CYP24A1 mRNA] (PMID 17535892)
- CYP2C11 protein results in increased metabolism of Lithocholic Acid (PMID 18039809)
- [CYP2C11 protein results in increased metabolism of Lithocholic Acid] which results in increased chemical synthesis of 3-oxocholan-24-oic acid (PMID 18039809)
- CYP2C6 protein results in increased metabolism of Lithocholic Acid (PMID 18039809)
- [CYP2C6 protein results in increased metabolism of Lithocholic Acid] which results in increased chemical synthesis of Lithocholic Acid analog (PMID 18039809)
- CYP2D1 protein results in increased metabolism of Lithocholic Acid (PMID 18039809)
- [CYP2D1 protein results in increased metabolism of Lithocholic Acid] which results in increased chemical synthesis of Lithocholic Acid analog (PMID 18039809)
- CYP2D6 protein results in increased metabolism of Lithocholic Acid (PMID 18039809)
- [CYP2D6 protein results in increased metabolism of Lithocholic Acid] which results in increased chemical synthesis of hyodeoxycholic acid (PMID 18039809)
- NR1H4 protein inhibits the reaction [Lithocholic Acid results in increased expression of CYP3A11 mRNA] (PMID 19965603)
- [CYP3A23-3A1 gene mutant form co-treated with CYP3A2 gene mutant form] affects the abundance of Lithocholic Acid (PMID 34461081)
- CYP3A2 protein results in increased metabolism of Lithocholic Acid (PMID 18039809)
- [CYP3A2 protein results in increased metabolism of Lithocholic Acid] which results in increased chemical synthesis of 3-oxocholan-24-oic acid (PMID 18039809)
- [CYP3A2 protein results in increased metabolism of Lithocholic Acid] which results in increased chemical synthesis of Lithocholic Acid analog (PMID 18039809)
- Chenodeoxycholic Acid inhibits the reaction [Lithocholic Acid results in increased expression of CYP3A23-3A1 mRNA] (PMID 20006981)
- CYP3A23-3A1 protein results in increased metabolism of Lithocholic Acid (PMID 18039809)
- [CYP3A23-3A1 protein results in increased metabolism of Lithocholic Acid] which results in increased chemical synthesis of 3-oxocholan-24-oic acid (PMID 18039809)
- [CYP3A23-3A1 protein results in increased metabolism of Lithocholic Acid] which results in increased chemical synthesis of Lithocholic Acid analog (PMID 18039809)
- [Lithocholic Acid binds to and results in increased activity of NR1I2 protein] which results in increased expression of CYP3A23-3A1 mRNA (PMID 21311750)
- [Lithocholic Acid binds to and results in increased activity of NR1H4 protein] which results in increased expression of FGB mRNA (PMID 21311750)
- Lithocholic Acid binds to [GSTA1 protein co-treated with GSTA1 protein] (PMID 3783048)
- Lithocholic Acid binds to [GSTA3 protein co-treated with GSTA1 protein] (PMID 3783048)
- Lithocholic Acid binds to and results in decreased activity of GSTA4 protein (PMID 3954743)
- Lithocholic Acid binds to and results in decreased activity of GSTM1 protein (PMID 3954743)
- Lithocholic Acid binds to and results in decreased activity of GSTM2 protein (PMID 3954743)
- KCNMA1 mRNA alternative form results in increased susceptibility to Lithocholic Acid (PMID 28090300)
- KCNMA1 protein results in increased susceptibility to Lithocholic Acid (PMID 18242174)
- Lithocholic Acid analog results in increased activity of [KCNMB1 protein co-treated with KCNMA1 protein] (PMID 18650555)
- Lithocholic Acid results in increased activity of [KCNMB1 protein co-treated with KCNMA1 protein] (PMID 18650555)
- KCNMB1 protein results in increased susceptibility to Lithocholic Acid (PMID 19852931)
- [Lithocholic Acid binds to and results in increased activity of VDR protein] which results in increased expression of KLK6 mRNA (PMID 21311750)
- [Lithocholic Acid binds to VDR protein] which results in increased expression of NR0B2 mRNA (PMID 19562681)
- Lithocholic Acid binds to and results in increased activity of NR1H4 protein (PMID 21311750)
- [Lithocholic Acid binds to and results in increased activity of NR1H4 protein] which results in increased expression of UGT2B15 mRNA (PMID 21311750)
- Lithocholic Acid binds to and results in increased activity of NR1I2 protein (PMID 21311750)
- [NR1I2 protein co-treated with RXRA protein] promotes the reaction [Lithocholic Acid results in increased expression of SULT2A1 mRNA] (PMID 12370413)
- Lithocholic Acid analog binds to and results in decreased activity of POLB protein (PMID 15311928)
- Lithocholic Acid binds to and results in decreased activity of POLB protein (PMID 15311928, 15656580, 16996474)
- Lithocholic Acid binds to and results in decreased activity of POLB protein mutant form (PMID 16996474)
- [Lithocholic Acid binds to VDR protein] which affects the expression of SLC51A mRNA (PMID 19562681)
- [Lithocholic Acid binds to VDR protein] which affects the expression of SLC51B mRNA (PMID 19562681)
- UGT2B protein results in increased glucuronidation of Lithocholic Acid (PMID 2429951)
- Lithocholic Acid binds to and results in increased activity of VDR protein (PMID 21311750)

Effects on cell and tissue processes:
- [[2,3,5,4'-tetrahydroxystilbene-2-O-beta-D-glucopyranoside co-treated with Emodin] affects bile acid metabolic process] which results in increased abundance of Lithocholic Acid, in Liver (PMID 35753641)
- [Cholic Acid affects bile acid metabolic process] which results in decreased abundance of Lithocholic Acid, in Ileum, Gastrointestinal Contents (PMID 35584729)
- [Cholic Acid affects bile acid metabolic process] which results in increased abundance of Lithocholic Acid, in Feces (PMID 35584729)
- [Colistin affects bile acid metabolic process] which results in increased metabolism of Lithocholic Acid, in Feces (PMID 36074177)
- [Isoniazid results in increased bile acid metabolic process] which results in increased abundance of Lithocholic Acid, in Serum (PMID 32673658)
- [Isoniazid results in increased bile acid metabolic process] which results in increased abundance of Lithocholic Acid, in Liver (PMID 32673658)
- [Saccharin affects bile acid metabolic process] which results in decreased abundance of Lithocholic Acid, in Plasma (PMID 35588986)
- [Saccharin affects bile acid metabolic process] which results in increased abundance of Lithocholic Acid, in Feces (PMID 35588986)
- [Tobramycin affects bile acid metabolic process] which results in increased metabolism of Lithocholic Acid, in Feces (PMID 36074177)
- [KCNMA1 protein alternative form binds to KCNMB1 protein] promotes the reaction [Lithocholic Acid results in increased positive regulation of large conductance calcium-activated potassium channel activity], in Pulmonary Artery, Myocytes, Smooth Muscle (PMID 28090300)
- Lithocholic Acid results in increased positive regulation of large conductance calcium-activated potassium channel activity, in Pulmonary Artery, Myocytes, Smooth Muscle (PMID 28090300)
